Reis-Bucklers corneal dystrophy
KEGG disease H00951
Also called: Corneal dystrophy of Bowman type I; Granular corneal dystrophy type III
Category: Nervous system disease

Reis-Bucklers corneal dystrophy (RBCD) is a progressive autosomal dominant dystrophy and patients are born with normal appearing corneas. In the first or second decade of life, corneal opacification and scarring cause marked visual loss and recurrent corneal erosions lead to significant pain. In RBCD, Bowman's membrane is disrupted or absent and instead is replaced by a fibrocellular tissue with deposition of rodlike bodies best seen with the electron microscope. Thiel-Behnke dystrophies (TBCD) share many similarities as well as some differences with RBCD. Both RBCD and TBCD are linked to mutations in the TGFBI gene.

## Genes
- TGFBI (transforming growth factor beta induced)

## Classification
- Human diseases in ICD-11 classification > 09 Diseases of the visual system > Disorders of the eyeball anterior segment > Disorders of the cornea > 9A70  Hereditary corneal dystrophies

## Comment
- Thiel-Behnke dystrophies (TBCD) is described in [DS:H00952]

## Cross-references
- ICD-11: 9A70.Y
- MeSH: C535476
- OMIM: 608470

## References
- Klintworth GK. Corneal dystrophies. Orphanet J Rare Dis 4:7 (2009) doi:10.1186/1750-1172-4-7
- Poulaki V and Colby K. Genetics of anterior and stromal corneal dystrophies. Semin Ophthalmol 23:9-17 (2008) doi:10.1080/08820530701745173
- Pieramici SF and Afshari NA. Genetics of corneal dystrophies: the evolving landscape. Curr Opin Ophthalmol 17:361-6 (2006) doi:10.1097/01.icu.0000233955.94347.84
